yxaI
Bacillus subtilis 168, DBTBS 4.1

Genes
Genes Synonyms Direction Genome position Function COG ID
yxaI
+ 4104444..4104899 COG1714S

Operon evidence: Northern blotting (0.6 kb transcript); upstream and downstream genes are on the opposite strand
Reference: Yoshida K, et al. (2000)

Promoters

No Data

Terminator

Terminator sequence Absolute position Position from stop codon Free energy [kcal/mol] Downstream of
AAAAAGTCTAGACGCCAATAGGCATCTAGACTTTTGTTTTCTTTGC
     >>>>>>>>>>>    <<<<<<<<<<<
4104909..4104934
10..35
-16.7
yxaI
